Crot (MGI:MGI:1921364)
GO-CAM causal activity model. Organism: Mus musculus.

Annotated activities:
- Crot has carnitine O-octanoyltransferase activity [direct assay: PMID 6436243]
- Crot acts causally upstream of or within fatty acid transport [direct assay: PMID 6436243]
Other statements:
- Crot (located in mitochondrion) [high throughput direct assay: PMID 18614015]
- Crot (located in peroxisome) [direct assay: PMID 6436243]